Text mining of the figure suggests these Homo sapiens genes: DPEP1, AKT1, AKT2, AKT3, CRK, MAPK14, MAPK1, AIMP2, GRAP2, AHSA1, POLDIP2, MAPK11, MAPK12, MAPK13, PSMA1, PSMA2, PSMA3, PSMA4, PSMA5, PSMA6, PSMA7, PSMA8, PSMB1, PSMB10, PSMB2, PSMB3, PSMB4, PSMB5, PSMB6, PSMB7, PSMB8, PSMB9, PSMC1, PSMC2, PSMC3, PSMC4, PSMC5, PSMC6, PSMD1, PSMD10, PSMD11, PSMD12, PSMD13, PSMD14, PSMD2, PSMD3, PSMD4, PSMD5, PSMD6, PSMD7, PSMD8, PSMD9, PSME1, PSME2, PSME3, PSMF1, SEM1, USP5, ERVK-8, ERVK-10, ERVK-9, ERVK-21, ERVK-18, ERVK-25, ERVK-24, ERVK-19, NLRP1, STAT3, IL18

Caption: NLRP1 inflammasome and IR. The NLRP1 receptor protein has three active ligands, BALT, MDP, and Toxoplasma gondii. After receiving ligand stimulation, NLRP1 receptor proteins can undergo a series of intracellular changes, such as K+ efflux, Ca2+ efflux, proteasome activation, P38 and Akt inactivation, 3C protease cleavage, and dsDNA stimulation, thereby activating NLRP1 inflammasome. The NLRP1 inflammasome can lead to self-cleavage of pro-Caspase-1 to generate the active form, Caspase-1, which subsequently cleaves pro-IL-18 and pro-IL-1β to generate their mature forms, IL-18 and IL-1β, for secretion. In hyperlipidemia-induced metabolic syndrome, IL-18 inhibits lipid formation and reduces IR. In addition, the NLRP1 inflammasome negatively regulated Th17 cell differentiation and ultimately reduced IR by inhibiting RORγT in the STAT3 pathway.
Paper: Role of the inflammasome in insulin resistance and type 2 diabetes mellitus. Shen Lu, et al. Front Immunol. 2023;14:1052756. PMC10040598, F3
Pathway figure: The inflammasome in insulin resistance and type 2 diabetes mellitus
